candoxin
Homo sapiens, Comparative Toxicogenomics Database, MeSH C459604

Candoxin results in decreased expression of mRNA:
- ACY1, AK4, ALDOC, AQP3, RHOB, ASS1, AUH, BAG1, BASP1, BNIP3, CA9, CCNG2, CD55, CHRNE, CKB, CLNS1A, COL4A1, CPS1, CREG1, CSAD, CSRP2, CUL4A, DDX17, DDX21, DUSP9, EEF1A2, EIF5A, FBN2, GALNT2, GLUD1, GMDS, GPRC5A, HILPDA, HTATIP2, IFITM1, IFITM2, IFITM3, IGF1R, IGFBP4, IL1A, IRS2, JUNB, KLF9, L1CAM, LPL, MAP3K5, MINK1, MYC, NDRG1, NR4A2, OLR1, OSMR, PDE3B, PLA2G4A, PLPPR1, PLTP, PTGES, PTGS1, PTGS2, PTP4A1, PTPRM, RPL13A, RPS21, SFN, SLC12A7, SNCA, TFAM, TIMP3, TPD52, UCP2, ZEB1 (PMID 16309724)

Candoxin results in increased expression of mRNA:
- ADGRG1, AUTS2, CASP1, CD44, CDH2, CLIC4, CNN3, DAPK3, DNAJB6, GABRA2, GADD45A, GAS6, GBP1, GPR39, HSPA1A, IFI44, IL13RA2, IL7R, NRP1, PEA15, PTX3, RAP1GDS1, RIG, SLC7A11, SOCS1, SQSTM1, SRPRA, THBS1, TNFRSF12A, TP53TG1, TPM1, UBE2D3, UBE2E3 (PMID 16309724)
